CggR regulon
Bacillus pumilus SAFR-032, RegPrecise 3

Biological process: Glycolysis
Effector: Fructose-1,6-diphosphate
Regulator family: SorC
Regulator locus tag: BPUM_3058
Regulog: CggR - Bacillales
Regulator type: Transcription factor
Regulation mode: repressor
Size: 6 genes in 1 operons
Method: comparative genomics reconstruction; positions are relative to the first gene's start codon

Regulated operons:
- cggR-gapA-pgk-tpiA-pgm-eno. Site: CGGGACGTTTTTTGTCACAGTGGGACTTTTTTAGTCC at -63 (score 8.2). Genes: cggR (BPUM_3058): Transcriptional regulator of central glycolytic gene, SorC family; gapA (BPUM_3057): NAD-dependent glyceraldehyde-3-phosphate dehydrogenase (EC 1.2.1.12); pgk (BPUM_3056): Phosphoglycerate kinase (EC 2.7.2.3); tpiA (BPUM_3055): Triosephosphate isomerase (EC 5.3.1.1); pgm (BPUM_3054): 2,3-bisphosphoglycerate-independent phosphoglycerate mutase (EC 5.4.2.1); eno (BPUM_3053): Enolase (EC 4.2.1.11).
